Pathway figure: TLRs crosstalk with the phosphoinositide 3-kinase (PI3K) signaling pathway
Paper: Toll-Like Receptors: New Players in Myocardial Ischemia/Reperfusion Injury. Tuanzhu Ha, et al. Antioxid Redox Signal. 2011 Oct 1;15(7):1875-1893. PMC3159106, F3
Possible Homo sapiens genes, matched automatically to the figure's text: TLR2, TLR4, MYD88, TRAF6, TAB2, TAB3, MTOR

Caption: TLRs crosstalk with the phosphoinositide 3-kinase (PI3K) signaling pathway. Stimulation of TLR4 or TLR2 leads to tyrosine phosphorylation of TLRs. Subsequently, the phosphorylated TLRs associate with the p85 subunit of PI3K, resulting in PI3K activation. Activated PI3K phosphorylates Akt at serine 473 and threonine 308 residues. Activated Akt phosphorylates glycogen synthase kinase 3-beta (GSK-3β) and leads to p70S6K phosphorylation through mammalian target of rapamycin (mTOR)-dependent mechanism.
